Organism: Arabidopsis thaliana
Source: PlantGSEA

Genes (157):
PAH2, MEE9, AT1G54440, CCT1, AT5G01260, AL3, AT5G35100, AT1G63980, AT1G14460, AT2G25650, AT4G00270, AT5G46030, AT5G23950, AT5G11600, SNRK2.5, AT5G62260, NACA2, AT1G68440, AT5G22320, AT4G04614, AT2G11910, OLI2, AT4G17940, AT3G11810, AT3G56310,
AT5G24500, AT4G26600, AT2G20280, AT4G35140, UVH3, AT5G42280, AT5G06770, AT2G16900, AT4G37210, AT5G01290, AT3G28850, AT1G73850, CIP8, AT5G12110, AT5G40690, LINC2, REM1, LTI78, BLH8, AT5G53220, AL2, PLC2, PHOS34, NAP1;1, AT5G14050,
ESP3, AT3G06130, AT1G75150, VIM1, EMB1865, AT3G24490, AT2G34100, AT1G80000, LON2, TAP46, SAD2, CBP20, AT2G42040, HDA15, AT1G50410, emb1211, AT5G53440, AT1G61260, THO1, BIR1, EMB3120, EIF3C, AT3G11100, REF6, ARAB-1,
AT1G66620, SWEETIE, AT3G05220, AT1G15280, AT3G50550, AT2G33400, FHA2, AT2G24550, AT3G58110, UREG, PMS1, RFC1, AT2G47830, WAT1, AT4G32610, AT3G29075, RPL5B, AT1G64880, AT5G40340, AT1G12830, FZF, EMB269, AT3G11640, NAP1;2, AT5G64420,
RBL, AT2G39020, HD2B, UBC5, AT5G04810, ULP1D, AT5G28300, AT3G24760, AT5G58000, AT5G05550, AT2G33250, HIPL2, AT1G51540, LIF2, AT2G25670, AT1G07990, BBX28, SEP1, AT3G17160, KICP-02, TIC110, AT4G02220, CAM1, AT1G47970, AT4G38480,
AT5G49400, AT1G25370, AT1G36730, AT3G19910, TRM13, HMGB6, AT5G03545, AT1G69070, AT3G49140, PPI1, MYB4R1, AT2G18220, UBC4, AT4G23040, OCP3, AT2G22080, AT4G29520, AT3G52120, AT5G10070, AT5G15140, AT4G22350, AT1G21560, RAP74, EMB1674, Cand7,
AT3G50690, ROC3, FAB1A, AT1G55440, PDE327, PAM68, NACA3

Set: GERMAN_MIR414
Putative targets of mir414 by  German et al. Global identification of microRNA–target RNA pairs by parallel analysis of RNA ends. Nature Biotechnology 26:941-946.
Collection: other
